EC 1.4.99.2: taurine dehydrogenase

Class: Oxidoreductases (EC 1.-.-.-) > Acting on the CH-NH2 group of donors (EC 1.4.-.-) > With other acceptors (EC 1.4.99.-)
Reaction catalysed:
- taurine + A + H2O = sulfoacetaldehyde + AH2 + NH4(+)
Rhea reactions: taurine + A + H2O = sulfoacetaldehyde + AH2 + NH4(+) (RHEA:18709)
